GINsim logical model, repository sybila/biodivine-boolean-models: Collombet_model_Bcell_Macrophages_PNAS_170215

Publication: PMID 26235892

Based on public and novel data from molecular genetic experiments (qPCR, western blot, EMSA), along with genome-wide assays (RNA-seq, ChIP-seq), this logical model recapitulates cytokine-induced differentiation of common progenitors myeloid-lymphoid progenitors, the effect of various reported gene knock-downs, as well as reprogramming of pre-B cells into macrophages induced by ectopic expression of CEBPa and CEBPb factors (van Oevelen et al (20015) Stem Cell Report). 

This model explicitly distinguishes between genes, proteins, and activated proteins for several key network players, in order to enable the reproduction of specific temporal behaviour.

A simple version of this network can be obtained by applying one of the model reductions associated with this model (e.g. reduce_proteins, to obtain the regulatory graph of Figure 3 in Collombet et al, PNAS, in press).

For some factors, several nodes are considered to represent the gene (factor_gene), the protein (factor) and the active form of the protein (factor_active). This was introduced to account for post-translational regulation (cytokine receptors activation by their ligand, and protein-protein interaction, etc). Otherwise, nodes represent both the gene and the corresponding protein. 

The reduction "Reduce_proteins" reduce the multi-level nodes (gene-protein-active protein) and results in only one node for each factor, reducing the complexity of stable states analysis or simulations.

Using this reduction, the model exhibits four stables states (plus one stable state with all variables at 0, independently of the state of the inputs cytokines Il7 and Csf1). These four states correspond to CLP, GMP, B cells and Macrophages as defined in the “Run simulation” panel. CLP and GMP states are stable only in the absence of Il7 or Cs1 (respectively), as these cytokines enable differentiation into B cells and macrophages, respectively.

Normal differentiation can be simulated from multipotent progenitors, as defined in the simulation panel (MP). In the absence of inputs, the MP can lead to GMP or CLP. In the presence of inputs, they can tends toward B cell or macrophage (see simulation presets "Dif: ....").

Reprogramming of B cells into macrophages can be simulated with constant or transient ectopic expression of Cebpa in B cells (see "Bcell-Repro" simulation presets, which include Cebpa expression combined with various perturbations). 

Reverse reprogramming from macrophages to B cells can be simulated by ectopic expression of combinations of B cell factors in macrophages (see "Mac-Repro" presets).


Species
- Mac1_gene: levels 0-1. See Mac1 node for annotations.
- Mac1: levels 0-1. Marker of macrophage phenotype.   Encoded by the Itgam gene.
- Id2: levels 0-1. Inhibitor of Pax5 and E2a DNA binding activity through protein-protein interraction.
- EGR2: symbol Egr2; levels 0-1. Favor myeloid over lymphoid differentiation by repressing Gfi1 [Spooner et al (2009) Immunity 31:576-86]
- CEBPb: symbol Cebpb; levels 0-1. Like Cebpa, ectopic expression in B cells induces their reprogramming into to macrophage. [Xie H et al. Cell. 2004 May 28;117(5):663-76]
- Cebpa_gene: levels 0-1. See Cebpa node for annotations.
- CEBPa: symbol Cebpa; levels 0-1. CEBPa is expressed in myeloid lineage and necessary for granulcytic development.  CEBPa is necessary for CMP to GMP transition ; necessary for general myelopoiesis ; not for GMP to Neutrophile. [Zhang P et al. (2004) Immunity 21:853-63]  Ectopic expression in B cells induces their reprogramming into macrophage. [Xie H et al. Cell. 2004 May 28;117(5):663-76]
- M-CSFR: symbol Csf1r; levels 0-1. Necessary for monocyte differentiation.  Constitutive expression in PU1-- myeloid cell line allowed recovering of survival but not myeloid differentiation. [Anderson K. L. et al. (1999) Blood, 94(7)]
- M-CSFR: symbol Csf1r_act; levels 0-1. See Csf1r node for annotations.
- Spi1: levels 0-2. Necessary for myeloid and lymphoid differentiation.  2 levels of activity:  - low level control B cell or granulocyte differentiation,  - high level control monocyte differentiation. [﻿Laslo P et al. (2006) Cell 126:755-66]  [Spooner C et al. (2009)  Immunity, 31(4), 576–86]
- Runx1: levels 0-1. Ruequired for early hematopoiesis.
- Gfi1: levels 0-1. Promote B cell fate versus myeloid in MPP  [﻿Spooner et al. (2009) Immunity 31:576-86]  Necessary for B cell development through Id2 inhibition ﻿ [Li et al. (2010) Blood 116:1060-9]
- Ikzf1: levels 0-1. Necessary for lymphoid development.    [Georgopoulos K et al. (1994) Cell, 79(1), 143–56]  Necessary for the specification of LMPP from MPP. [Yoshida T et al.(2006) Nature immunology, 7(4)]
- Flt3: levels 0-1. LMPP phenotype marker.
- Mef2c: levels 0-1. Required for CLP, B-cells and T-cells differentiation  . [Stehling-Sun S et al. (2009) Nature immunology, 10(3)]
- Ets1: levels 0-1. Required for lymphoid development.
- IL7R: symbol Il7ra; levels 0-1. Necessary for lymphoid differentiation.  KO block B cell development at the preproB stage, Partially rescued by overexpression of EBF or STAT5. [﻿K. Kikuchi et al., The Journal of experimental medicine 201, 1197-203 (2005)]
- Il7R: symbol Il7r_act; levels 0-1. See Il7ra node for annotation.
- E2a_gene: levels 0-1. See E2a node for annotation.
- E2a: levels 0-1. Necessary for normal LMPP/CLP/Lymphoid development   [﻿Dias, S. et al. (2008)  Immunity, 29(2)]  Necessary to maintain B cell phenotype in proB (rescued by Pax5 constitutive expression)   [Kwon, K.et al. (2008) Immunity, (June), 751–762]
- E2a: symbol E2a_prot_Active; levels 0-1. See E2a node for annotation.
- Foxo1_gene: levels 0-1. See Foxo1 node for annotation.
- FOXO1: symbol Foxo1; levels 0-1. FoxO1 knock-out mice has less mature B and T cells and HSC with impaired self renewal [Tothova, Z. (2007) Cell, 128(2)]
- EBF: symbol Ebf1; levels 0-1. Necessary for B cell differentiation.  KO block B cell development at a proB B220+ Bp1-- HSA-- stage    [﻿Lin H, Grosschedl R (1995) Nature 376:263–267]  In IL-7 knock-out, overexpression of Ebf1 rescue B cell potential of CLP  [﻿S. Dias et al.,The Journal of experimental medicine 201, 971-9 (2005)]
- Ebf1_gene: levels 0-1. See Ebf1 node for annotation.
- Pax5_gene: levels 0-1. See Pax5 node for annotation.
- Pax5: levels 0-1. Necessary for terminal B cell differentiation.  Knock-out block B cell development at proB stage  [Nutt, S.L. et al., Nature 401, 556-62 (1999)]  Overexpression in CMP block myeloid differentiation  [﻿Chiang MY, Monroe JG (1999) Blood 94:3621-32]
- Pax5: symbol Pax5_prot_active; levels 0-1. See Pax5 node for annotation.
- Cd19_gene: levels 0-1. see Cd19 node for annotation.
- Cd19: levels 0-1. B cell phenotype marker.
- M-CSF: symbol Csf1; levels 0-1; fixed. Necessary for monocyte differentiation.
- Il7: levels 0-1; fixed. Required for B cells differentiation.  - KO entails impairs in lymphoid compartiment  (U. von Freeden-Jeffry et al., Immunity 7, 147-54 (1997).)  - KO impairs selectivly B potential of CLP, not T or NK (﻿1. S. Dias et al.,The Journal of experimental medicine 201, 971-9 (2005). - - Can be partially rescue by overexpression of EBF - - Nearly not rescue by overexpression of Pax5  - KO block B development at the prepro stage (﻿1. K. Kikuchi et al., The Journal of experimental medicine 201, 1197-203 (2005).  - KO downregulate EBF and Pax5 (4w+, adult++) (﻿1. S. Dias et al.,The Journal of experiment
- Cebpa_ER: levels 0-1. See Cebpa for annotations

Logical rules
- Mac1_gene: level 1 if Spi1:2; otherwise 0
   inputs: Spi1 (activates)
- Mac1: level 1 if Mac1_gene; otherwise 0
   inputs: Mac1_gene (activates)
- Id2: level 1 if Cebpa and Cebpb and Spi1 and not Ebf1 and not Gfi1; otherwise 0
   inputs: CEBPb (activates), CEBPa (activates), Gfi1 (inhibits), Spi1 (activates), EBF (inhibits)
- EGR2: level 1 if Spi1:1 and not Gfi1; level 1 if Pax5_prot_active; level 1 if Spi1:2; otherwise 0
   inputs: Gfi1 (inhibits), Spi1 (regulates), Pax5 (Pax5_prot_active) (activates)
   PMID 19818654
- CEBPb: level 1 if Spi1:2 and (Cebpa or Cebpb); otherwise 0
   inputs: CEBPb (activates), CEBPa (activates), Spi1 (activates)
   PMID 15163413
- Cebpa_gene: level 1 if Spi1 and Runx1 and not Foxo1; otherwise 0
   inputs: FOXO1 (inhibits), Spi1 (regulates), Runx1 (activates)
- CEBPa: level 1 if Cebpa_gene or Cebpa_ER; otherwise 0
   inputs: Cebpa_gene (activates), Cebpa_ER (activates)
   PMID 15589173, PMID 15163413
- M-CSFR (Csf1r): level 1 if Spi1 and not Pax5_prot_active; otherwise 0
   inputs: Spi1 (regulates), Pax5 (Pax5_prot_active) (inhibits)
   PMID 10498603
- M-CSFR (Csf1r_act): level 1 if Csf1r and Csf1; otherwise 0
   inputs: M-CSFR (Csf1r) (activates), M-CSF (activates)
- Spi1: level 2 if (Runx1 and Spi1 and (Cebpa or Cebpb) and Csf1r_act) or (Runx1 and Spi1 and not (Gfi1 or (Foxo1 and Ikzf1))); level 1 if (Spi1 and Runx1 and not (((Cebpa or Cebpb) and Csf1r_act) or (Foxo1 and not Ikzf1) or not Gfi1)) or (Foxo1 and Ebf1 and Ikzf1 and not (Spi1 or Runx1)); otherwise 0
   inputs: CEBPb (activates), FOXO1 (inhibits), CEBPa (activates), Gfi1 (inhibits), Ikzf1 (dual effect), Spi1 (regulates), M-CSFR (Csf1r_act) (activates), Runx1 (activates), EBF (activates)
   PMID 16923394, PMID 19818654
- Runx1: level 1 if Spi1; otherwise 0
   inputs: Spi1 (activates)
- Gfi1: level 1 if (Ikzf1 or Cebpa) and not Egr2; level 1 if Pax5_prot_active; otherwise 0
   inputs: CEBPa (activates), EGR2 (inhibits), Ikzf1 (activates), Pax5 (Pax5_prot_active) (activates)
   PMID 19818654, PMID 20453161
- Ikzf1: level 1 if Mef2c; level 1 if Pax5_prot_active; otherwise 0
   inputs: Mef2c (activates), Pax5 (Pax5_prot_active) (activates)
   PMID 7923373, PMID 16518393
- Flt3: level 1 if Ikzf1 and Spi1 and not Pax5_prot_active; otherwise 0
   inputs: Ikzf1 (activates), Spi1 (activates), Pax5 (Pax5_prot_active) (inhibits)
- Mef2c: level 1 if Spi1 and not (Cebpa or Cebpb); otherwise 0
   inputs: CEBPb (inhibits), CEBPa (inhibits), Spi1 (activates)
   PMID 19169261
- Ets1: level 1 if E2a_prot_Active; otherwise 0
   inputs: E2a (E2a_prot_Active) (activates)
- IL7R: level 1 if Spi1 and Mef2c and not (Cebpa or Cebpb); level 1 if Ebf1 and Foxo1 and not (Cebpa or Cebpb); otherwise 0
   inputs: CEBPb (inhibits), FOXO1 (activates), CEBPa (inhibits), Spi1 (activates), Mef2c (activates), EBF (activates)
   PMID 15837809
- Il7R: level 1 if Il7ra and Il7; otherwise 0
   inputs: Il7 (activates), IL7R (activates)
- E2a_gene: level 1 if Ikzf1 and (Spi1 or (Ebf1 and Pax5_prot_active)); otherwise 0
   inputs: Ikzf1 (activates), Spi1 (activates), EBF (activates), Pax5 (Pax5_prot_active) (activates)
- E2a: level 1 if E2a_gene; otherwise 0
   inputs: E2a_gene (activates)
   PMID 18674933, PMID 18538592
- E2a (E2a_prot_Active): level 1 if E2a and not Id2; otherwise 0
   inputs: E2a (activates), Id2 (inhibits)
- Foxo1_gene: level 1 if E2a_prot_Active and not (Cebpa or Cebpb); otherwise 0
   inputs: CEBPb (inhibits), E2a (E2a_prot_Active) (activates), CEBPa (inhibits)
- FOXO1: level 1 if Foxo1_gene; otherwise 0
   inputs: Foxo1_gene (activates)
   PMID 17254970
- EBF: level 1 if Ebf1_gene; otherwise 0
   inputs: Ebf1_gene (activates)
   PMID 7542362, PMID 15767371
- Ebf1_gene: level 1 if E2a_prot_Active and Foxo1 and Ets1 and Runx1 and Spi1 and Il7r_act and not (Cebpa or Cebpb); level 1 if E2a_prot_Active and Foxo1 and Ets1 and Pax5_prot_active and Ebf1 and not (Cebpa or Cebpb); otherwise 0
   inputs: CEBPb (inhibits), E2a (E2a_prot_Active) (activates), FOXO1 (activates), CEBPa (inhibits), Il7R (activates), Spi1 (activates), Ets1 (activates), Runx1 (activates), EBF (activates), Pax5 (Pax5_prot_active) (activates)
- Pax5_gene: level 1 if Ebf1 and not (Cebpa or Cebpb); otherwise 0
   inputs: CEBPb (inhibits), CEBPa (inhibits), EBF (activates)
- Pax5: level 1 if Pax5_gene; otherwise 0
   inputs: Pax5_gene (activates)
   PMID 10524622, PMID 10572073
- Pax5 (Pax5_prot_active): level 1 if Pax5 and not Id2; otherwise 0
   inputs: Pax5 (activates), Id2 (inhibits)
- Cd19_gene: level 1 if Pax5_prot_active and not Cebpa; otherwise 0
   inputs: CEBPa (inhibits), Pax5 (Pax5_prot_active) (activates)
- Cd19: level 1 if Cd19_gene; otherwise 0
   inputs: Cd19_gene (activates)